Ligand: 5-Aminolevulinic acid
Organism: Mus musculus

Receptors in cell-cell communication lists:
1. Tspo2 (Translocator protein 2): listed by MEBOCOST; metabolite transporter; PMID 31989647